MetaCyc pathway: rose anthocyanin biosynthesis II (via cyanidin 3-O-β-D-glucoside)

4 reactions in ModelSEED biochemistry, ordered through shared intermediates.

1. rxn04390 | UDP-glucose:anthocyanidin 3-O-D-glucosyltransferase | UDP-glucose + IdB 1027 <=> UDP + Cyanidin 3-O-glucoside | EC 2.4.1.115
2. rxn24660 | RXN-8169.c | Cyanidin 3-O-glucoside + UDP-GLUCOSE => UDP + H+ + cyanidin-3,5-diglucoside | EC 2.4.1.-; dG'0 -18.9 +/- 0.4 kcal/mol (eQuilibrator)
3. rxn26529 | RXN1F-775.c | IdB 1027 + UDP-GLUCOSE <=> UDP + Cyanidin 3-O-glucoside | EC 2.4.1.115
4. rxn24661 | RXN-8169.c.metaexp.CPD-12575 | UDP-glucose + Cyanidin 3-O-glucoside => UDP + H+ + cyanidin-3,5-diglucoside | EC 2.4.1.-, 2.4.1.298; dG'0 -18.3 +/- 0.5 kcal/mol (eQuilibrator)

Classes: Anthocyanin Biosynthesis; Flavonoid Biosynthesis; Phenylpropanoid Derivative Biosynthesis; Secondary Metabolite Biosynthesis

Contained in: superpathway of anthocyanin biosynthesis (from cyanidin and cyanidin 3-O-glucoside)